Pathway: putrescine degradation
Organism: Salmonella typhimurium (strain LT2 / SGSC1412 / ATCC 700720)

Class: Amine and polyamine degradation

Sub-pathway: 4-aminobutanal from putrescine (transaminase route)
Step 1 of 1: Putrescine aminotransferase, gene patA (STM3218), UniProt Q8ZLX7, EC 2.6.1.82, 2.6.1.29
  an alkane-alpha,omega-diamine + 2-oxoglutarate => an omega-aminoaldehyde + L-glutamate [RHEA:18217]
  putrescine + 2-oxoglutarate => 1-pyrroline + L-glutamate + H2O [RHEA:12268]
  cadaverine + 2-oxoglutarate => 5-aminopentanal + L-glutamate [RHEA:61624]
  Cofactors: pyridoxal 5'-phosphate
  Evidence for the pathway: by sequence model

Sub-pathway: 4-aminobutanoate from 4-aminobutanal
Step 1 of 1: Gamma-aminobutyraldehyde dehydrogenase, gene patD (STM1597), UniProt Q8ZPC9, EC 1.2.1.19, 1.2.1.-
  4-aminobutanal + NAD(+) + H2O => 4-aminobutanoate + NADH + 2 H(+) [RHEA:19105]
  5-aminopentanal + NAD(+) + H2O => 5-aminopentanoate + NADH + 2 H(+) [RHEA:61632]
  Evidence for the pathway: by sequence model
